Automatic matches of the figure's words to Homo sapiens gene names (unchecked): MGMT, MSH2, MSH6

Caption: Role of PARP inhibitor drugs in TMZ resistance. At physiological pH, TMZ will be converted into MTIC and this MTIC is further hydrolyzed to methylhydrazine. The cytotoxicity of TMZ drug depends on the methylating/alkylating ability of methylhydrazine at the N7 or O6 positions of guanines or the O3 position of adenines in genomic DNA. Methylation at O6 position of guanine causes the addition of thymine rather than cytosine nucleotide opposite to methylguanine during the subsequent process of DNA replication, which triggers the death of tumor cells. The principal pathway involved in TMZ resistance development is the activation of DNA repair pathways (MGMT, MMR, and BMR). PARP is a class of enzyme that is being involved in the MGMT pathway by physically interacting with and PARylates MGMT as an effect of TMZ treatment to eliminate adducts of O6-MetG present in the damaged DNA strand. PARP inhibitors usually reduce the binding of PARP-MGMT along with PARylation as well as silencing of MGMT expression for O6-MetG repair. Hence, diminishing MGMT activity and rendering sensitization to TMZ. In the MMR pathway, the O6-meG:C pair gets mismatched after the first round of replication and results in O6-meG:T formation in the progeny DNA. The MMR system repairs the mismatch of O6-meG:T, by detaching the thymine-containing patch of newly generated strand, utilizing the number of complex proteins such as MSH2, MSH6, MLH1, and PMS2, respectively. Furthermore, PARP is a part of the BER complex that comprises XRCC1 protein, DNA ligase, and the DNA polymerase beta and is involved in BER in response to SSBs. PARP inhibitors reduced PARP binding in the BER complex, thus, reducing BER function to repair SSBs. Abbreviation: PARPI, PARP inhibitor; TMZ, temozolomide; MGMT, O6-methylguanine-DNA methyltransferase; MTIC, 5-(3-methyltriazen-1-yl)imidazole-4-carboxamide; MMR, mismatch repair; O6-MetG, O6-methylguanine; BMR, base excision repair; N7-meG, N7 methylguanine; N3meA, N3 methyl alanine; O6-meG:C, O6-methyl guanine:cytosine; O6-meG:T, O6-methylguanine:thymine; SSBs, single-stranded DNA breaks.
Paper: Role of PARP Inhibitors in Glioblastoma and Perceiving Challenges as Well as Strategies for Successful Clinical Development. Priya Bisht, et al. Front Pharmacol. 2022;13:939570. PMC9297740, F1
Pathway figure: PARP Inhibitors in Glioblastoma and Perceiving Challenges as Well as Strategies for Successful Clinical Development
